source (SBML model, repository sybila/biodivine-boolean-models)

Organism: Homo sapiens


Species
- IFNB1_space_expression_space_complex_complex: symbol csa8; levels 0-1
- cGAMP:STING_complex_Golgi apparatus: symbol csa4; levels 0-1; GO:1990231
- cGAMP:STING_complex_endoplasmic reticulum: symbol csa3; levels 0-1; GO:1990231
- NF-kB_complex: symbol csa19; levels 0-1; fixed; GO:0071159
- cGAMP:STING:LC3_complex: symbol csa13; levels 0-1
- cGAS:dsDNA_complex: symbol csa1; levels 0-1; Ensembl ENSG00000164430; hgnc 21367; GeneID 115004; UniProt Q8N884 CGAS; hgnc CGAS; refseq NM_138441
- STING:TBK1_complex_Golgi apparatus: symbol csa20; levels 0-1
- cGAMP-STING_complex: symbol csa11; levels 0-1
- STING:TBK1_complex_endolysosome: symbol csa5; levels 0-1; hgnc TBK1; Ensembl ENSG00000183735; UniProt Q9UHD2 TBK1; refseq NM_013254; hgnc 11584; GeneID 29110
- MRE11:RAD50:DNA_complex_endoplasmic reticulum: symbol csa24; levels 0-1; GeneID 10111; refseq NM_005732; UniProt Q92878 RAD50; hgnc RAD50; Ensembl ENSG00000113522; hgnc 9816; hgnc MRE11; GeneID 4361
- MRE11:RAD50:DNA_complex_pulmonary endothelial cell: symbol csa10; levels 0-1; GeneID 10111; refseq NM_005732; UniProt Q92878 RAD50; hgnc RAD50; Ensembl ENSG00000113522; hgnc 9816; hgnc MRE11; GeneID 4361
- ribonucleoside-diphosphate reductase_complex: symbol csa25; levels 0-1; fixed; GO:0005971
- cytidine_simple_molecule: symbol sa31; levels 0-1; fixed; CHEBI:17562
- H2O_simple_molecule: symbol sa8; levels 0-1; CHEBI:15377
- TBK1: symbol sa80; levels 0-1; fixed; hgnc TBK1; Ensembl ENSG00000183735; UniProt Q9UHD2 TBK1; refseq NM_013254; hgnc 11584; GeneID 29110
- cGAS: symbol sa78; levels 0-1; fixed; Ensembl ENSG00000164430; hgnc 21367; GeneID 115004; UniProt Q8N884 CGAS; hgnc CGAS; refseq NM_138441
- UMP_simple_molecule: symbol sa27; levels 0-1; CHEBI:57865
- cGAMP_simple_molecule: symbol sa83; levels 0-1; CHEBI:75947
- dTYMK: symbol sa61; levels 0-1; fixed; UniProt P23919 DTYMK; hgnc HGNC:3061
- WIPI2: symbol sa93; levels 0-1; fixed; refseq NM_015610; hgnc 32225; hgnc WIPI2; Ensembl ENSG00000157954; GeneID 26100; UniProt Q9Y4P8 WIPI2
- RNA_space_biosynthesis_phenotype: symbol sa140; levels 0-1; GO:0032774
- virus_space_replication_phenotype: symbol sa143; levels 0-1; fixed; GO:0019079
- dCDP_simple_molecule: symbol sa46; levels 0-1; CHEBI:28846
- L-Asp_simple_molecule: symbol sa16; levels 0-1; fixed; CHEBI:29991
- UDP_simple_molecule: symbol sa35; levels 0-1; CHEBI:17659
- DNA_space_biosynthesis_phenotype: symbol sa141; levels 0-1; fixed; GO:0071897
- dTMP_simple_molecule: symbol sa58; levels 0-1; CHEBI:17013
- DCTD: symbol sa57; levels 0-1; fixed; UniProt P32321 DCTD; hgnc HGNC:2710
- IFNA1_pulmonary endothelial cell: symbol sa90; levels 0-1; hgnc IFNA1; GeneID 3439; refseq NM_024013; UniProt P01562 IFNA1; hgnc 5417; Ensembl ENSG00000197919
- Pi_simple_molecule: symbol sa14; levels 0-1; CHEBI:18367
- (S)-dihydroorotate_simple_molecule: symbol sa4; levels 0-1; CHEBI:30864
- ADP_simple_molecule: symbol sa13; levels 0-1; CHEBI:16761
- ATP_simple_molecule: symbol sa81; levels 0-1; fixed; CHEBI:15422
- CDA: symbol sa32; levels 0-1; fixed; UniProt P32320 CDA; GeneID 978; refseq NM_001785; Ensembl ENSG00000158825; hgnc CDA; hgnc 1712
- dUMP_simple_molecule: symbol sa52; levels 0-1; CHEBI:17622
- N-carbamoyl-L-aspartate_simple_molecule: symbol sa3; levels 0-1; CHEBI:32814
- UCK2: symbol sa33; levels 0-1; fixed; UniProt Q9HA47 UCK1; hgnc HGNC:12562
- DCTPP1: symbol sa56; levels 0-1; fixed; UniProt Q9H773 DCTPP1; hgnc HGNC:28777
- NME1: symbol sa42; levels 0-1; fixed; UniProt P15531 NME1; hgnc 7849
- CMP_simple_molecule: symbol sa34; levels 0-1; CHEBI:17361
- CMPK: symbol sa39; levels 0-1; fixed; UniProt P30085 CMPK1; hgnc HGNC:18170
- CDP_simple_molecule: symbol sa36; levels 0-1; CHEBI:17239
- SAR1A: symbol sa92; levels 0-1; fixed; UniProt Q9NR31 SAR1A; Ensembl ENSG00000079332; hgnc 10534; hgnc SAR1A; refseq NM_001142648; GeneID 56681
- HCO3-simple_molecule: symbol sa7; levels 0-1; fixed; CHEBI:17544
- CoQ_simple_molecule: symbol sa21; levels 0-1; fixed; CHEBI:16389
- UMPS: symbol sa25; levels 0-1; fixed; GeneID 7372; refseq NM_000373; hgnc UMPS; hgnc 12563; Ensembl ENSG00000114491; UniProt P11172 UMPS
- IFNB1_human host: symbol sa87; levels 0-1; Ensembl ENSG00000171855; hgnc IFNB1; hgnc 5434; UniProt P01574 IFNB1; refseq NM_002176; GeneID 3456
- CAD: symbol sa19; levels 0-1; fixed; refseq NM_001306079; hgnc 1424; hgnc CAD; UniProt P27708 CAD; GeneID 790; Ensembl ENSG00000084774
- CTPS1: symbol sa43; levels 0-1; fixed; hgnc HGNC:2519; UniProt P17812 CTPS1
- DNA_gene: symbol sa142; levels 0-1
- dTDP_simple_molecule: symbol sa60; levels 0-1; CHEBI:18075
- dsDNA_simple_molecule: symbol sa77; levels 0-1; CHEBI:75909
- IFNA1_rna: symbol sa88; levels 0-1; hgnc IFNA1; GeneID 3439; refseq NM_024013; UniProt P01562 IFNA1; hgnc 5417; Ensembl ENSG00000197919
- TYMS: symbol sa59; levels 0-1; fixed; UniProt P04818 TYMS; hgnc HGNC:12441
- UTP_simple_molecule: symbol sa40; levels 0-1; CHEBI:15713
- dTTP_simple_molecule: symbol sa62; levels 0-1; CHEBI:18077
- PPi_simple_molecule: symbol sa28; levels 0-1; CHEBI:18361
- STING_endoplasmic reticulum: symbol sa98; levels 0-1; fixed; UniProt Q86WV6 STING1; hgnc HGNC:27962
- L-Glu_simple_molecule: symbol sa10; levels 0-1; CHEBI:16015
- uridine_simple_molecule: symbol sa30; levels 0-1; CHEBI:16704
- IFNB1_pulmonary endothelial cell: symbol sa91; levels 0-1; Ensembl ENSG00000171855; hgnc IFNB1; hgnc 5434; UniProt P01574 IFNB1; refseq NM_002176; GeneID 3456
- H+simple_molecule: symbol sa17; levels 0-1; fixed; CHEBI:15378
- P1788_simple_molecule: symbol sa64; levels 0-1; fixed
- IFNA1_human host: symbol sa86; levels 0-1; hgnc IFNA1; GeneID 3439; refseq NM_024013; UniProt P01562 IFNA1; hgnc 5417; Ensembl ENSG00000197919
- DUT: symbol sa54; levels 0-1; fixed; hgnc HGNC:3078; UniProt P33316 DUT
- CAP_simple_molecule: symbol sa2; levels 0-1; CHEBI:17672
- dCMP_simple_molecule: symbol sa53; levels 0-1; CHEBI:15918
- PRPP_simple_molecule: symbol sa29; levels 0-1; fixed; CHEBI:17111
- STING_Golgi apparatus: symbol sa100; levels 0-1; UniProt Q86WV6 STING1
- GTP_simple_molecule: symbol sa82; levels 0-1; fixed; CHEBI:15996
- Teriflunomide_drug: symbol sa76; levels 0-1; fixed
- dCTP_simple_molecule: symbol sa48; levels 0-1; CHEBI:16311
- IRF3_phosphorylated: symbol sa85; levels 0-1; hgnc 6118; UniProt Q14653 IRF3; Ensembl ENSG00000126456; refseq NM_001571; hgnc IRF3; GeneID 3661
- QH2_simple_molecule: symbol sa20; levels 0-1; CHEBI:17976
- orotidine_space_5'-monophosphate_simple_molecule: symbol sa23; levels 0-1; CHEBI:15842
- dUTP_simple_molecule: symbol sa47; levels 0-1; CHEBI:17625
- orotate_simple_molecule: symbol sa6; levels 0-1; CHEBI:30839
- CO2_simple_molecule: symbol sa26; levels 0-1; CHEBI:16526
- CTP_simple_molecule: symbol sa41; levels 0-1; CHEBI:17677
- dihydroorotate_space_dehydrogenase_space_holoenzyme_simple_molecule: symbol sa22; levels 0-1; fixed; GeneID 1723; hgnc HGNC:2867; hgnc DHODH
- L-Gln_simple_molecule: symbol sa1; levels 0-1; fixed; CHEBI:18050
- dUDP_simple_molecule: symbol sa45; levels 0-1; CHEBI:28850
- MRE11: symbol sa96; levels 0-1; fixed; hgnc MRE11; GeneID 4361; UniProt P49959 MRE11; Ensembl ENSG00000020922; refseq NM_005591; hgnc 7230
- IFNB1_rna: symbol sa89; levels 0-1; Ensembl ENSG00000171855; hgnc IFNB1; hgnc 5434; UniProt P01574 IFNB1; refseq NM_002176; GeneID 3456
- RTC and transcription pw_phenotype: symbol sa162; levels 0-1
- DNA damage_phenotype: symbol sa163; levels 0-1
- HCoVs Type I Ifn signalling(WP4868)_phenotype: symbol sa175; levels 0-1
- Interferon 1 pathway_phenotype: symbol sa176; levels 0-1
- HCoVs autophagy (WP4863)_phenotype: symbol sa177; levels 0-1
- HCoVs IFN induction WP4880_phenotype: symbol sa178; levels 0-1

Logical rules
- IFNB1_space_expression_space_complex_complex: level 1 if csa19 = 1 and sa85 = 1; otherwise 0
   inputs: NF-kB_complex (activates), IRF3_phosphorylated (activates)
- cGAMP:STING_complex_Golgi apparatus: level 1 if csa3 = 1; otherwise 0
   inputs: cGAMP:STING_complex_endoplasmic reticulum (activates)
   PMID 27324217
- cGAMP:STING_complex_endoplasmic reticulum: level 1 if sa83 = 1 and sa98 = 1; otherwise 0
   inputs: cGAMP_simple_molecule (activates), STING_endoplasmic reticulum (activates)
- cGAMP:STING:LC3_complex: level 1 if sa93 = 1 or csa11 = 1; otherwise 0
   inputs: WIPI2 (activates), cGAMP-STING_complex (activates)
   PMID 30842662, PMID 29241549
- cGAS:dsDNA_complex: level 1 if sa77 = 1 and sa78 = 1; otherwise 0
   inputs: dsDNA_simple_molecule (activates), cGAS (activates)
- STING:TBK1_complex_Golgi apparatus: level 1 if sa80 = 1 and csa4 = 1 or sa80 = 1 and sa100 = 1; otherwise 0
   inputs: TBK1 (activates), cGAMP:STING_complex_Golgi apparatus (activates), STING_Golgi apparatus (activates)
   PMID 25636800
- cGAMP-STING_complex: level 1 if csa3 = 1 and sa92 = 1; otherwise 0
   inputs: cGAMP:STING_complex_endoplasmic reticulum (activates), SAR1A (activates)
- STING:TBK1_complex_endolysosome: level 1 if csa20 = 1; otherwise 0
   inputs: STING:TBK1_complex_Golgi apparatus (activates)
   PMID 30842662, PMID 29241549
- MRE11:RAD50:DNA_complex_endoplasmic reticulum: level 1 if csa10 = 1; otherwise 0
   inputs: MRE11:RAD50:DNA_complex_pulmonary endothelial cell (activates)
   PMID 23388631
- MRE11:RAD50:DNA_complex_pulmonary endothelial cell: level 1 if sa77 = 1 and sa96 = 1; otherwise 0
   inputs: dsDNA_simple_molecule (activates), MRE11 (activates)
   PMID 23388631
- H2O_simple_molecule: level 1 if sa3 = 1 and sa17 = 1 and sa19 = 1; otherwise 0
   inputs: N-carbamoyl-L-aspartate_simple_molecule (activates), H+simple_molecule (activates), CAD (activates)
   Reaction (id=reaction_glyph_7__reaction_73577, name=L-glutamine + 2 ATP + HCO3- + H2O => carbamoyl phosphate + L-glutamate + 2 ADP + orthophosphate; R-HSA-8956320_pyrimidine_biosynth-fixed.xml) The synthesis of carbamoyl phosphate from glutamine, bicarbonate, and ATP is catalyzed by the carbamoyl-phosphate synthase (glutamine-hydrolyzing) activity of cytosolic trifunctional CAD (carbamoyl-phosphate synthetase 2, aspartate transcarbamylase, and dihydroorotase) protein (Ito and Uchino 1973; Iwahana et al. 1996). The purified human protein is active in several different oligomerization states, as
- UMP_simple_molecule: level 1 if sa30 = 1 and sa33 = 1 or sa23 = 1 and sa25 = 1; otherwise 0
   inputs: uridine_simple_molecule (activates), UCK2 (activates), orotidine_space_5'-monophosphate_simple_molecule (activates), UMPS (activates)
   PMID 15130468
   Reaction (id=reaction_glyph_7__reaction_73577, name=L-glutamine + 2 ATP + HCO3- + H2O => carbamoyl phosphate + L-glutamate + 2 ADP + orthophosphate; R-HSA-8956320_pyrimidine_biosynth-fixed.xml) The synthesis of carbamoyl phosphate from glutamine, bicarbonate, and ATP is catalyzed by the carbamoyl-phosphate synthase (glutamine-hydrolyzing) activity of cytosolic trifunctional CAD (carbamoyl-phosphate synthetase 2, aspartate transcarbamylase, and dihydroorotase) protein (Ito and Uchino 1973; Iwahana et al. 1996). The purified human protein is active in several different oligomerization states, as
- cGAMP_simple_molecule: level 1 if sa81 = 1 and sa82 = 1 and csa1 = 1; otherwise 0
   inputs: ATP_simple_molecule (activates), GTP_simple_molecule (activates), cGAS:dsDNA_complex (activates)
   PMID 29622565
- RNA_space_biosynthesis_phenotype: level 1 if sa162 = 1; otherwise 0
   inputs: RTC and transcription pw_phenotype (activates)
   PMID 32531208
- dCDP_simple_molecule: level 1 if sa36 = 1 and csa25 = 1; otherwise 0
   inputs: CDP_simple_molecule (activates), ribonucleoside-diphosphate reductase_complex (activates)
   PMID 24809024
- UDP_simple_molecule: level 1 if sa27 = 1 and sa39 = 1; otherwise 0
   inputs: UMP_simple_molecule (activates), CMPK (activates)
   PMID 10462544
- dTMP_simple_molecule: level 1 if sa52 = 1 and sa59 = 1; otherwise 0
   inputs: dUMP_simple_molecule (activates), TYMS (activates)
   PMID 3099389
- IFNA1_pulmonary endothelial cell: level 1 if sa88 = 1; otherwise 0
   inputs: IFNA1_rna (activates)
- Pi_simple_molecule: level 1 if sa1 = 1 and sa7 = 1 and sa8 = 1 and sa81 = 1 and sa19 = 1 or sa2 = 1 and sa16 = 1 and sa19 = 1; otherwise 0
   inputs: L-Gln_simple_molecule (activates), HCO3-simple_molecule (activates), H2O_simple_molecule (activates), ATP_simple_molecule (activates), CAD (activates), CAP_simple_molecule (activates), L-Asp_simple_molecule (activates)
   Reaction (id=reaction_glyph_7__reaction_73577, name=L-glutamine + 2 ATP + HCO3- + H2O => carbamoyl phosphate + L-glutamate + 2 ADP + orthophosphate; R-HSA-8956320_pyrimidine_biosynth-fixed.xml) The synthesis of carbamoyl phosphate from glutamine, bicarbonate, and ATP is catalyzed by the carbamoyl-phosphate synthase (glutamine-hydrolyzing) activity of cytosolic trifunctional CAD (carbamoyl-phosphate synthetase 2, aspartate transcarbamylase, and dihydroorotase) protein (Ito and Uchino 1973; Iwahana et al. 1996). The purified human protein is active in several different oligomerization states, as
- (S)-dihydroorotate_simple_molecule: level 1 if sa3 = 1 and sa17 = 1 and sa19 = 1; otherwise 0
   inputs: N-carbamoyl-L-aspartate_simple_molecule (activates), H+simple_molecule (activates), CAD (activates)
   Reaction (id=reaction_glyph_7__reaction_73577, name=L-glutamine + 2 ATP + HCO3- + H2O => carbamoyl phosphate + L-glutamate + 2 ADP + orthophosphate; R-HSA-8956320_pyrimidine_biosynth-fixed.xml) The synthesis of carbamoyl phosphate from glutamine, bicarbonate, and ATP is catalyzed by the carbamoyl-phosphate synthase (glutamine-hydrolyzing) activity of cytosolic trifunctional CAD (carbamoyl-phosphate synthetase 2, aspartate transcarbamylase, and dihydroorotase) protein (Ito and Uchino 1973; Iwahana et al. 1996). The purified human protein is active in several different oligomerization states, as
- ADP_simple_molecule: level 1 if sa1 = 1 and sa7 = 1 and sa8 = 1 and sa81 = 1 and sa19 = 1; otherwise 0
   inputs: L-Gln_simple_molecule (activates), HCO3-simple_molecule (activates), H2O_simple_molecule (activates), ATP_simple_molecule (activates), CAD (activates)
   Reaction (id=reaction_glyph_7__reaction_73577, name=L-glutamine + 2 ATP + HCO3- + H2O => carbamoyl phosphate + L-glutamate + 2 ADP + orthophosphate; R-HSA-8956320_pyrimidine_biosynth-fixed.xml) The synthesis of carbamoyl phosphate from glutamine, bicarbonate, and ATP is catalyzed by the carbamoyl-phosphate synthase (glutamine-hydrolyzing) activity of cytosolic trifunctional CAD (carbamoyl-phosphate synthetase 2, aspartate transcarbamylase, and dihydroorotase) protein (Ito and Uchino 1973; Iwahana et al. 1996). The purified human protein is active in several different oligomerization states, as
- dUMP_simple_molecule: level 1 if sa47 = 1 and sa54 = 1 or sa53 = 1 and sa57 = 1; otherwise 0
   inputs: dUTP_simple_molecule (activates), DUT (activates), dCMP_simple_molecule (activates), DCTD (activates)
   PMID 18837522
- N-carbamoyl-L-aspartate_simple_molecule: level 1 if sa2 = 1 and sa16 = 1 and sa19 = 1; otherwise 0
   inputs: CAP_simple_molecule (activates), L-Asp_simple_molecule (activates), CAD (activates)
   Reaction (id=reaction_glyph_7__reaction_73577, name=L-glutamine + 2 ATP + HCO3- + H2O => carbamoyl phosphate + L-glutamate + 2 ADP + orthophosphate; R-HSA-8956320_pyrimidine_biosynth-fixed.xml) The synthesis of carbamoyl phosphate from glutamine, bicarbonate, and ATP is catalyzed by the carbamoyl-phosphate synthase (glutamine-hydrolyzing) activity of cytosolic trifunctional CAD (carbamoyl-phosphate synthetase 2, aspartate transcarbamylase, and dihydroorotase) protein (Ito and Uchino 1973; Iwahana et al. 1996). The purified human protein is active in several different oligomerization states, as
- CMP_simple_molecule: level 1 if sa31 = 1 and sa33 = 1; otherwise 0
   inputs: cytidine_simple_molecule (activates), UCK2 (activates)
   PMID 15130468
- CDP_simple_molecule: level 1 if sa34 = 1 and sa39 = 1; otherwise 0
   inputs: CMP_simple_molecule (activates), CMPK (activates)
   PMID 10462544
- IFNB1_human host: level 1 if sa91 = 1; otherwise 0
   inputs: IFNB1_pulmonary endothelial cell (activates)
- DNA_gene: level 1 if sa77 = 1 and sa62 = 1 and sa141 = 1 and sa143 = 0; otherwise 0
   inputs: dsDNA_simple_molecule (activates), dTTP_simple_molecule (activates), DNA_space_biosynthesis_phenotype (activates), virus_space_replication_phenotype (inhibits)
- dTDP_simple_molecule: level 1 if sa58 = 1 and sa61 = 1; otherwise 0
   inputs: dTMP_simple_molecule (activates), dTYMK (activates)
   PMID 8024690
- dsDNA_simple_molecule: level 1 if sa163 = 1; otherwise 0
   inputs: DNA damage_phenotype (activates)
- IFNA1_rna: level 1 if csa8 = 1; otherwise 0
   inputs: IFNB1_space_expression_space_complex_complex (activates)
   PMID 16979567
- UTP_simple_molecule: level 1 if sa35 = 1 and sa42 = 1; otherwise 0
   inputs: UDP_simple_molecule (activates), NME1 (activates)
   PMID 28458037
- dTTP_simple_molecule: level 1 if sa60 = 1; otherwise 0
   inputs: dTDP_simple_molecule (activates)
- PPi_simple_molecule: level 1 if sa6 = 1 and sa29 = 1 and sa25 = 1; otherwise 0
   inputs: orotate_simple_molecule (activates), PRPP_simple_molecule (activates), UMPS (activates)
   Reaction (id=reaction_glyph_7__reaction_73577, name=L-glutamine + 2 ATP + HCO3- + H2O => carbamoyl phosphate + L-glutamate + 2 ADP + orthophosphate; R-HSA-8956320_pyrimidine_biosynth-fixed.xml) The synthesis of carbamoyl phosphate from glutamine, bicarbonate, and ATP is catalyzed by the carbamoyl-phosphate synthase (glutamine-hydrolyzing) activity of cytosolic trifunctional CAD (carbamoyl-phosphate synthetase 2, aspartate transcarbamylase, and dihydroorotase) protein (Ito and Uchino 1973; Iwahana et al. 1996). The purified human protein is active in several different oligomerization states, as
- L-Glu_simple_molecule: level 1 if sa1 = 1 and sa7 = 1 and sa8 = 1 and sa81 = 1 and sa19 = 1; otherwise 0
   inputs: L-Gln_simple_molecule (activates), HCO3-simple_molecule (activates), H2O_simple_molecule (activates), ATP_simple_molecule (activates), CAD (activates)
   Reaction (id=reaction_glyph_7__reaction_73577, name=L-glutamine + 2 ATP + HCO3- + H2O => carbamoyl phosphate + L-glutamate + 2 ADP + orthophosphate; R-HSA-8956320_pyrimidine_biosynth-fixed.xml) The synthesis of carbamoyl phosphate from glutamine, bicarbonate, and ATP is catalyzed by the carbamoyl-phosphate synthase (glutamine-hydrolyzing) activity of cytosolic trifunctional CAD (carbamoyl-phosphate synthetase 2, aspartate transcarbamylase, and dihydroorotase) protein (Ito and Uchino 1973; Iwahana et al. 1996). The purified human protein is active in several different oligomerization states, as
- uridine_simple_molecule: level 1 if sa31 = 1 and sa32 = 1; otherwise 0
   inputs: cytidine_simple_molecule (activates), CDA (activates)
   PMID 7923172, PMID 15689149
- IFNB1_pulmonary endothelial cell: level 1 if sa89 = 1; otherwise 0
   inputs: IFNB1_rna (activates)
- IFNA1_human host: level 1 if sa90 = 1; otherwise 0
   inputs: IFNA1_pulmonary endothelial cell (activates)
- CAP_simple_molecule: level 1 if sa1 = 1 and sa7 = 1 and sa8 = 1 and sa81 = 1 and sa19 = 1; otherwise 0
   inputs: L-Gln_simple_molecule (activates), HCO3-simple_molecule (activates), H2O_simple_molecule (activates), ATP_simple_molecule (activates), CAD (activates)
   Reaction (id=reaction_glyph_7__reaction_73577, name=L-glutamine + 2 ATP + HCO3- + H2O => carbamoyl phosphate + L-glutamate + 2 ADP + orthophosphate; R-HSA-8956320_pyrimidine_biosynth-fixed.xml) The synthesis of carbamoyl phosphate from glutamine, bicarbonate, and ATP is catalyzed by the carbamoyl-phosphate synthase (glutamine-hydrolyzing) activity of cytosolic trifunctional CAD (carbamoyl-phosphate synthetase 2, aspartate transcarbamylase, and dihydroorotase) protein (Ito and Uchino 1973; Iwahana et al. 1996). The purified human protein is active in several different oligomerization states, as
- dCMP_simple_molecule: level 1 if sa48 = 1 and sa56 = 1; otherwise 0
   inputs: dCTP_simple_molecule (activates), DCTPP1 (activates)
   PMID 13788541
- STING_Golgi apparatus: level 1 if sa98 = 1 and csa24 = 1; otherwise 0
   inputs: STING_endoplasmic reticulum (activates), MRE11:RAD50:DNA_complex_endoplasmic reticulum (activates)
   PMID 23388631
- dCTP_simple_molecule: level 1 if sa46 = 1 and sa42 = 1; otherwise 0
   inputs: dCDP_simple_molecule (activates), NME1 (activates)
   PMID 17827303
- IRF3_phosphorylated: level 1 if csa5 = 1; otherwise 0
   inputs: STING:TBK1_complex_endolysosome (activates)
   PMID 22394562, PMID 25636800
- QH2_simple_molecule: level 1 if sa4 = 1 and sa21 = 1 and sa22 = 1 and sa64 = 0 and sa76 = 0; otherwise 0
   inputs: (S)-dihydroorotate_simple_molecule (activates), CoQ_simple_molecule (activates), dihydroorotate_space_dehydrogenase_space_holoenzyme_simple_molecule (activates), P1788_simple_molecule (inhibits), Teriflunomide_drug (inhibits)
   Reaction (id=reaction_glyph_7__reaction_73577, name=L-glutamine + 2 ATP + HCO3- + H2O => carbamoyl phosphate + L-glutamate + 2 ADP + orthophosphate; R-HSA-8956320_pyrimidine_biosynth-fixed.xml) The synthesis of carbamoyl phosphate from glutamine, bicarbonate, and ATP is catalyzed by the carbamoyl-phosphate synthase (glutamine-hydrolyzing) activity of cytosolic trifunctional CAD (carbamoyl-phosphate synthetase 2, aspartate transcarbamylase, and dihydroorotase) protein (Ito and Uchino 1973; Iwahana et al. 1996). The purified human protein is active in several different oligomerization states, as
- orotidine_space_5'-monophosphate_simple_molecule: level 1 if sa6 = 1 and sa29 = 1 and sa25 = 1; otherwise 0
   inputs: orotate_simple_molecule (activates), PRPP_simple_molecule (activates), UMPS (activates)
   Reaction (id=reaction_glyph_7__reaction_73577, name=L-glutamine + 2 ATP + HCO3- + H2O => carbamoyl phosphate + L-glutamate + 2 ADP + orthophosphate; R-HSA-8956320_pyrimidine_biosynth-fixed.xml) The synthesis of carbamoyl phosphate from glutamine, bicarbonate, and ATP is catalyzed by the carbamoyl-phosphate synthase (glutamine-hydrolyzing) activity of cytosolic trifunctional CAD (carbamoyl-phosphate synthetase 2, aspartate transcarbamylase, and dihydroorotase) protein (Ito and Uchino 1973; Iwahana et al. 1996). The purified human protein is active in several different oligomerization states, as
- dUTP_simple_molecule: level 1 if sa45 = 1 and sa42 = 1; otherwise 0
   inputs: dUDP_simple_molecule (activates), NME1 (activates)
   PMID 17827303
- orotate_simple_molecule: level 1 if sa4 = 1 and sa21 = 1 and sa22 = 1 and sa64 = 0 and sa76 = 0; otherwise 0
   inputs: (S)-dihydroorotate_simple_molecule (activates), CoQ_simple_molecule (activates), dihydroorotate_space_dehydrogenase_space_holoenzyme_simple_molecule (activates), P1788_simple_molecule (inhibits), Teriflunomide_drug (inhibits)
   Reaction (id=reaction_glyph_7__reaction_73577, name=L-glutamine + 2 ATP + HCO3- + H2O => carbamoyl phosphate + L-glutamate + 2 ADP + orthophosphate; R-HSA-8956320_pyrimidine_biosynth-fixed.xml) The synthesis of carbamoyl phosphate from glutamine, bicarbonate, and ATP is catalyzed by the carbamoyl-phosphate synthase (glutamine-hydrolyzing) activity of cytosolic trifunctional CAD (carbamoyl-phosphate synthetase 2, aspartate transcarbamylase, and dihydroorotase) protein (Ito and Uchino 1973; Iwahana et al. 1996). The purified human protein is active in several different oligomerization states, as
- CO2_simple_molecule: level 1 if sa23 = 1 and sa25 = 1; otherwise 0
   inputs: orotidine_space_5'-monophosphate_simple_molecule (activates), UMPS (activates)
   Reaction (id=reaction_glyph_7__reaction_73577, name=L-glutamine + 2 ATP + HCO3- + H2O => carbamoyl phosphate + L-glutamate + 2 ADP + orthophosphate; R-HSA-8956320_pyrimidine_biosynth-fixed.xml) The synthesis of carbamoyl phosphate from glutamine, bicarbonate, and ATP is catalyzed by the carbamoyl-phosphate synthase (glutamine-hydrolyzing) activity of cytosolic trifunctional CAD (carbamoyl-phosphate synthetase 2, aspartate transcarbamylase, and dihydroorotase) protein (Ito and Uchino 1973; Iwahana et al. 1996). The purified human protein is active in several different oligomerization states, as
- CTP_simple_molecule: level 1 if sa40 = 1 and sa43 = 1 or sa36 = 1 and sa42 = 1; otherwise 0
   inputs: UTP_simple_molecule (activates), CTPS1 (activates), CDP_simple_molecule (activates), NME1 (activates)
   PMID 5411547, PMID 28458037
- dUDP_simple_molecule: level 1 if sa35 = 1 and csa25 = 1; otherwise 0
   inputs: UDP_simple_molecule (activates), ribonucleoside-diphosphate reductase_complex (activates)
   PMID 24809024
- IFNB1_rna: level 1 if csa8 = 1; otherwise 0
   inputs: IFNB1_space_expression_space_complex_complex (activates)
   PMID 20610653
- RTC and transcription pw_phenotype: level 1 if sa41 = 1; otherwise 0
   inputs: CTP_simple_molecule (activates)
   PMID 32531208
- DNA damage_phenotype: level 1 if sa76 = 1; otherwise 0
   inputs: Teriflunomide_drug (activates)
   PMID 29221122
- HCoVs Type I Ifn signalling(WP4868)_phenotype: level 1 if sa87 = 1 or sa86 = 1; otherwise 0
   inputs: IFNB1_human host (activates), IFNA1_human host (activates)
- Interferon 1 pathway_phenotype: level 1 if sa87 = 1 or sa86 = 1; otherwise 0
   inputs: IFNB1_human host (activates), IFNA1_human host (activates)
- HCoVs autophagy (WP4863)_phenotype: level 1 if csa13 = 1; otherwise 0
   inputs: cGAMP:STING:LC3_complex (activates)
- HCoVs IFN induction WP4880_phenotype: level 1 if sa86 = 1 or sa87 = 1; otherwise 0
   inputs: IFNA1_human host (activates), IFNB1_human host (activates)